Pathway figure: NSPs and the accessory protein in the escape of PEDV from host innate immunity
Paper: How Does Porcine Epidemic Diarrhea Virus Escape Host Innate Immunity?. Jinyuan Li, et al. Pathogens. 2025 Oct;14(10). PMC12567506, F2
Candidate Homo sapiens genes, from OCR of the figure and alias matching: MYD88, FBXW7, IRAK4, TBK1, IRAK2, TRAF3, NLRC5, TRAF6, MAVS, TAB1, IRF1, IRF3, IRF9, STAT1, STAT2, IFNAR1, IFNAR2

Caption: Role of NSPs and the accessory protein in the escape of PEDV from host innate immunity. Upon infecting host cells, PEDV antagonizes the host innate immune response through mechanisms involving its NSPs and accessory protein, thereby facilitating viral evasion of host immune defenses. Following PEDV infection, host cells initiate immune signaling cascades, which are subsequently suppressed primarily by viral NSP family proteins and the ORF3 protein. Viral recognition occurs via TLRs on the cell membrane, activating pathways such as MyD88 and TRIF, while intracellular PRRs including RIG-I and MDA5 detect viral RNA, triggering the MAVS-mediated signaling pathway. The NSPs of PEDV inhibit key signaling molecules like IRFs and NF-κB, disrupting both the production and signaling of IFN-I. Furthermore, these NSPs suppress nuclear antiviral factors, including ISGs. Additionally, PEDV interferes with the MHC-I antigen presentation pathway, further complicating the recognition of infected cells by NK cells. Collectively, these mechanisms strategically enable PEDV to evade the host innate immune systemTLRs: Toll-like receptors; TIRAP: Toll interleukin 1 receptor domain containing adaptor protein; TRAM: Toll-like receptor adaptor molecule; MyD88: myeloid differentiation factor 88; TRIF: TIR-domain-containing adaptor inducing interferon-β; IRAK4: interleukin-1 receptor-associated kinase 4; TAB1: TGF-beta-activated kinase 1 and MAP3K7-binding protein 1; TAK1: transforming growth factor-β-activated; IKKβ: inhibitor of kappa B kinase beta; IKKα: IκB kinase alpha; IκBα: inhibitor of nuclear factor κBα; IKKε: inhibitor of nuclear factor-κb epsilon kinase; ISGs: interferon-stimulated genes; STING: stimulator of interferon genes; ISRE: interferon stimulated response element. This figure was created by BioGDP.com [23]
